Estriol Predicted Metabolism Pathway (SMP0174855)

Organism: Homo sapiens
Category: Metabolic

Summary
Metabolites of Estriol are predicted with biotransformer.

Proteins
Cytochrome P450 3A4 (CYP3A4, P08684)

Compounds and other labels in the diagram
Estriol; Liver

References
PMID 35536252, PMID 11181494, PMID 3460094, PMID 3267210